hsa-miR-548q
Homo sapiens, miRTarBase

Content: experimentally tested microRNA to target interactions; genes are those of the organism named

Weak evidence from CLASH, PMID 23622248 (1):
SCARF1

Weak evidence from HITS-CLIP, PMID 19536157 (2):
ZNF419, MAPT

Weak evidence from HITS-CLIP, PMID 23313552 (3):
- MEAF6 (MYST/Esa1 associated factor 6)
- PLAGL2 (PLAG1 like zinc finger 2)
- STX4 (syntaxin 4)

Weak evidence from HITS-CLIP, PMID 23706177 (1):
MTHFD1

Weak evidence from HITS-CLIP, PMID 23824327 (9):
- ANKRD45 (ankyrin repeat domain 45)
- CXXC5 (CXXC finger protein 5)
- DSTYK (dual serine/threonine and tyrosine protein kinase)
- FAM216B (family with sequence similarity 216 member B)
- FJX1 (four-jointed box kinase 1)
- SASH1 (SAM and SH3 domain containing 1)
- SERF1A (small EDRK-rich factor 1A)
- SERF1B (small EDRK-rich factor 1B)
- ZNF556 (zinc finger protein 556)

Weak evidence from HITS-CLIP, PMID 28735896 (2):
ARHGAP31 DLK1

Weak evidence from PAR-CLIP, PMID 20371350 (1):
ZMYND11

Weak evidence from PAR-CLIP, PMID 21572407 (4):
WBP4, CBY1, CHEK2, NUCKS1

Weak evidence from PAR-CLIP, PMID 22012620 (4):
DGAT1, IGF1R, LINC03122, TXNL1

Weak evidence from PAR-CLIP, PMID 22100165 (1):
NUDT16

Weak evidence from PAR-CLIP, PMID 22291592 (1):
TBC1D19

Weak evidence from PAR-CLIP, PMID 23446348 (5):
BBX MCRIP2 SF3B3 ZNF154 ZNF394

Weak evidence from PAR-CLIP, PMID 23592263 (6):
ABCC6, C8orf58, IL10RA, MTMR6, PPIA, SIX5

Weak evidence from PAR-CLIP, PMID 24398324 (2):
SEMA4C, PTBP2

Weak evidence from PAR-CLIP, PMID 26701625 (4):
- CASTOR2 (cytosolic arginine sensor for mTORC1 subunit 2)
- CELF1 (CUGBP Elav-like family member 1)
- DNMT1 (DNA methyltransferase 1)
- ZNF609 (zinc finger protein 609)

Weak evidence from PAR-CLIP, PMID 27292025 (3):
ABCG4 LGALS3BP MARVELD1
